CHEK2 (CHK2 checkpoint homolog (S. pombe))
Signalling relations curated in SPIKE. Organism: Homo sapiens.

Member of: CHEK/1/2 (family)
Upstream: ATM/NBS1 activates (+) CHEK2. Notes by CellDesigner

Phosphorylation initiated by E2F1.
PMID: 15024084
E2F1 stimulates ATM to phosphorylate p53 (and Chk2)
PMID: 15140942
(ref REACTOME)
PMID: 12773400
PMID: 10973490
CDTYPE:STATE_TRANSITIONGenerated from Curie catalysis re130_c_s727 and reaction () [Rogoff 2004, PMID 15024084] [Calzone 2008, PMID 18319725] [Foray N 2003, PMID 12773400] [Powers 2004, PMID 15140942] [Matsuoka 2000, PMID 10973490]
Upstream: E2F6 activates (+) CHEK2 by transcription regulation. Generated from Curie catalysis cre1002 and reaction () [Calzone 2008, PMID 18319725]
Upstream: E2F4 activates (+) CHEK2 by transcription regulation. CDTYPE:UNKNOWN_TRANSITION
CELLDESIGNER_TYPE: TRANSCRIPTIONGenerated from Curie catalysis cre1107 and reaction (re1107) [Calzone 2008, PMID 18319725]
Upstream: E2F1 activates (+) CHEK2 by transcription regulation. Generated from Curie catalysis cre930 and reaction (re930) [Calzone 2008, PMID 18319725]
Upstream: PPM1D inhibits (-) CHEK2 by dephosphorylation [Carlessi 2010, PMID 20599567] [Oliva-Trastoy 2006, PMID 16936775]
Upstream: PP1 inhibits (-) CHEK2 by dephosphorylation [Carlessi 2010, PMID 20599567]
Upstream: PP2A inhibits (-) CHEK2 by dephosphorylation [Carlessi 2010, PMID 20599567]
Upstream: TERF2 inhibits (-) CHEK2 by physical interaction [Buscemi 2009, PMID 19375317]
Upstream: KPNA2 activates (+) CHEK2. KPNA2 enhances the nuclear import of CHK2 [Zannini 2003, PMID 12909615]
Upstream: CSNK2B inhibits (-) CHEK2 by physical interaction [Bj?rling-Poulsen 2005, PMID 15940255]
Upstream: ATM activates (+) CHEK2 by phosphorylation. At the beginning of this reaction, 1 molecule of 'ATP', and 1 molecule of 'Chk2' are present. At the end of this reaction, 1 molecule of 'phospho-Chk2', and 1 molecule of 'ADP' are present.

This reaction takes place in the 'nucleus' and  is mediated by the 'kinase activity' of 'phospho-ATM (Ser 1981)'.
Generated from Reactome catalysis kinase_activity_of_phospho_ATM__Ser_1981___nucleoplasm_3 and reaction Phosphorylation and activation of CHK2 by ATM(Phosphorylation_and_activation_of_CHK2_by_ATM) [Blasina 1999, PMID 9889122] [Foray N 2003, PMID 12773400]
Upstream: PLK1 inhibits (-) CHEK2 by phosphorylation [van Vugt 2010, PMID 20126263]
Downstream: CHEK2 activates (+) E2F1/DP1*. Protein stabilized by phosphorylation.PMID: 15838517PMID: 15140942 Generated from Curie catalysis re621_c_s377 and reaction () [Calzone 2008, PMID 18319725]
Downstream: CHEK2 activates (+) the regulation of SIRT1 by ELAVL1 by phosphorylation, acting on ELAVL1 [Abdelmohsen 2007, PMID 17317627]
Downstream: CHEK2 activates (+) TP53. PMID: 15024084PMID: 15140942 Generated from Curie catalysis re135_c_s377 and reaction (re135) [Calzone 2008, PMID 18319725] [Banin 1998, PMID 9733514] [Khanna 1998, PMID 9843217] [Bartek 2003, PMID 12781359] [Canman 1998, PMID 9733515]
Downstream: CHEK2 activates (+) STRAP by phosphorylation [Adams 2008, PMID 18833288]
Downstream: CHEK2 inhibits (-) CDC25A by phosphorylation [Branzei 2008, PMID 18285803]
Downstream: CHEK2 inhibits (-) TERF2 by physical interaction [Buscemi 2009, PMID 19375317]
Downstream: CHEK2 activates (+) PTTG1 by phosphorylation. Stabilization against the APV-cdcd20 ubiqitination and the kater degradetion - Arnon [Gutierrez 2006, PMID 16647857]
Downstream: CHEK2 inhibits (-) MDM2 by phosphorylation [Hirao A 2000, PMID 10710310]
Downstream: CHEK2 inhibits (-) ASF1A by physical interaction [Tyler 2002, PMID 11985607]
Downstream: CHEK2 inhibits (-) the regulation of TP53 by MDM2 by phosphorylation, acting on TP53. Phosphorylation on p53-Ser20 [Hirao A 2000, PMID 10710310]
Downstream: CHEK2 inhibits (-) CDC25C by phosphorylation. Chek2 = Cds1 [Graves PR 2000, PMID 10681541]
Downstream: CHEK2 activates (+) BRCA1 by phosphorylation [Lee 2000, PMID 10724175]
Downstream: CHEK2 activates (+) E2F1 by phosphorylation [Stevens 2003, PMID 12717439]
Interacts with: MDM2 (IP) [PMID 15862297]; CSNK2B [PMID 15940255]; ATMIN (IP) [PMID 18728389]; MDC1 [PMID 12919958]; CDC25A [PMID 10724175]; BRCA1 (IP) [PMID 16713569]; DBF4 (IP) [PMID 16189514]; GINS2 (IP) [PMID 17525332]; MSH2 (IP) [PMID 12447371, 16189514]; NBN [PMID 11438675]; AATF (Y2H) [PMID 17145710, 17157788]; FOXM1 [PMID 17101782]; TP53 [PMID 10724175]; MUS81 (IP) [PMID 16189514]; PER1 (IP) [PMID 16678109]; STRAP [PMID 18833288]; RAD9A (IP) [PMID 16189514]; RB1 (IP) [PMID 17380128]; PLK3 (IP) [PMID 16189514]; TSSK1B (IP) [PMID 16189514]; PLK1 (IP) [PMID 12493754, 16189514]; KPNA2 (IP) [PMID 12909615]; CHEK2 [PMID 16794575]; CHEK2 [PMID 16794575]